Organism: Homo sapiens
Source: DisGeNet, disease

Members (122):
ABCB4, ADIPOQ, AGER, AGT, AHR, AKT1, ANGPT1, APOA1, ASIC1, ASIC2, ASIC3, ATP7B, BDKRB1, BDKRB2, BDNF, CALCA, CASP1, CCK, CCL11, CCL2, CCL3, CCL4, CD3E, CHRNA4, CHRNB2, CLN6, COL2A1, CRHR2, CRP, CSF2, CXCL2, CXCL8, CXCR3, DUSP10, EDN1, EFNB1, EGR1, EIF4EBP1, EPO, F2R, F2RL1, FGF2, GAL, GALNS, GATA3, HMGB1, HMOX1, ICAM1, IDO1, IFNG
IFNL3, IL10, IL13, IL17A, IL1A, IL1B, IL1RN, IL6, IRF7, JAK2, KYNU, LCN2, LEP, LTB4R, LTF, MASP2, MIF, MIR22HG, MMP2, MMP9, MPO, MYD88, NGF, NLRP3, NOS2, NPPB, NR1H4, OXT, PARP1, PLAA, PLAUR, PPARA, PPARG, PROCR, PTGER4, PTGES, PTGS2, PTPN1, RORC, SCGB1A1, SELENOS, SH2B3, SLC22A5, SOD1, STAT3, STS, SULT2B1, TAC1, TBX21, TF
TFRC, TGFA, TGFB1, TIMP1, TLR2, TLR4, TLR9, TNF, TNFAIP3, TNFRSF11B, TNFSF15, TP73, TREX1, TRPA1, TRPV1, TSC2, TSLP, UCN, UCN3, VEGFA, WDR1, ZFP36

Category: Inflammation